NUP120 (SGD:S000001540)
GO-CAM causal activity model. Organism: Saccharomyces cerevisiae S288C.

Annotated activities:
- NUP120 acts in double-strand break repair [genetic interaction: PMID 15725626]
- NUP120 acts in telomere tethering at nuclear periphery [mutant phenotype: PMID 16418532]
- NUP120 acts in mRNA export from nucleus [mutant phenotype: PMID 8557736]
- NUP120 acts in positive regulation of DNA-templated transcription [direct assay: PMID 15817685]
- NUP120 acts in mRNA export from nucleus in response to heat stress [mutant phenotype: PMID 18258809]
- NUP120 acts in negative regulation of transcription by RNA polymerase II [mutant phenotype: PMID 22110603]
- NUP120 acts in subtelomeric heterochromatin formation [mutant phenotype: PMID 16418532]
- NUP120 acts in post-transcriptional tethering of RNA polymerase II gene DNA at nuclear periphery [mutant phenotype: PMID 20932479]
- NUP120 acts in protein export from nucleus [mutant phenotype: PMID 8557736]
- NUP120 acts in nuclear pore localization [mutant phenotype: PMID 9725905]
- NUP120 acts in positive regulation of transcription by RNA polymerase II [mutant phenotype: PMID 22110603]
- NUP120 acts in ribosomal large subunit export from nucleus [mutant phenotype: PMID 11071906]
- NUP120 acts in protein import into nucleus [mutant phenotype: PMID 12730220]
- NUP120 has structural constituent of nuclear pore [mutant phenotype: PMID 22331846]
Other statements:
- NUP120 (part of nuclear pore outer ring) [direct assay: PMID 11823431]
- NUP120 (part of nuclear pore) [direct assay: PMID 10684247]